apo--[retinol-binding protein] (cpd42696) in ModelSEED biochemistry

Formed in:
- a 1,2-diacyl-sn-glycero-3-phosphocholine + all-trans-retinol--[retinol-binding protein] <=> Retinyl ester + a 2-acyl-sn-glycero-3-phosphocholine + apo--[retinol-binding protein] (rxn49142)
- 1,2-diheptanoyl-sn-glycero-3-phosphocholine + all-trans-retinol--[retinol-binding protein] <=> 2-heptanoyl-sn-glycero-3-phosphocholine + all-trans-retinyl heptanoate + apo--[retinol-binding protein] (rxn53870)
- 1,2-dioctanoyl-sn-glycero-3-phosphocholine + all-trans-retinol--[retinol-binding protein] <=> 2-octanoyl-sn-glycero-3-phosphocholine + all-trans-retinyl octanoate + apo--[retinol-binding protein] (rxn54056)
- 1,2-dihexadecanoyl-sn-glycero-3-phosphocholine + all-trans-retinol--[retinol-binding protein] <=> Retinol palmitate + 2-hexadecanoyl-sn-glycero-3-phosphocholine + apo--[retinol-binding protein] (rxn54057)
- dilauroyl lecithin + all-trans-retinol--[retinol-binding protein] <=> 2-dodecanoyl-sn-glycero-3-phosphocholine + all-trans-retinyl dodecanoate + apo--[retinol-binding protein] (rxn54058)